Regulation of extracellular matrix assembly enabled by adamtsl4 Drer
Organism: Danio rerio
Type: Gene Ontology causal activity model

Activities:
1. activity of adamtsl4 [mutant phenotype: PMID 40784650]
   is causally upstream of or within regulation of extracellular matrix assembly [mutant phenotype: PMID 40784650]
2. activity of adamtsl4 [mutant phenotype: PMID 40784650]
   is causally upstream of or within cell-cell junction maintenance [mutant phenotype: PMID 40784650]

Gene products: adamtsl4